Target: RANK ligand

Ligands:
1. Approved drug: denosumab (antibody, binding; pIC50 9.6; human)
2. Approved drug: narlumosbart (antibody, binding; human)